A KEGG ortholog group

## Functional classification
  KEGG Orthology (KO) > Not Included in Pathway or Brite > Unclassified: metabolism > Others

Name of this ortholog: acid phosphatase type 7
KEGG ortholog K22390
Symbol: ACP7

## Genes in model organisms
  Homo sapiens (human): ACP7
  Mus musculus (house mouse): Acp7
  Drosophila melanogaster (fruit fly): CG1637
  Caenorhabditis elegans (nematode): C08B6.14, papl-1, F21A3.11, H25K10.1, Y105C5B.15, Y105C5B.3
  Arabidopsis thaliana (thale cress): AT1G13750, PAP2, PAP5, PAP6, PAP9, PAP10, PAP11, PAP12, PAP13, PAP15, PAP18, PAP19, PAP20, PAP21, PAP22, PAP23, PAP24, PAP25, PAP26, PAP27
  Rattus norvegicus (rat): Acp7
  Danio rerio (zebrafish): acp7
  Oryza sativa japonica (Japanese rice): 107275714, 107278020, 4327894, 4327957, 4332051, 4333280, 4334779, 4335770, 4341643, 4342233, 4345161, 4346129, 4347510, 4349795, 4349796, 4351517, 4352612, 4352613, 4352897, 9267623, 9268839

## References
  Flanagan JU et al. Identification and molecular modeling of a novel, plant-like, human purple acid phosphatase. Gene 377:12-20 (2006) doi:10.1016/j.gene.2006.02.031
